# SIGLEC15
Organism: Homo sapiens
Protein name: Sialic acid-binding Ig-like lectin 15

Ligands in cell-cell communication lists:
1. LILRB2 (Leukocyte immunoglobulin-like receptor subfamily B member 2): listed by Cellinker (via LIANA), NicheNet v2
2. SIGLEC9 (Sialic acid-binding Ig-like lectin 9): listed by Cellinker (via LIANA), NicheNet v2
3. FGFR4 (Fibroblast growth factor receptor 4): listed by Cellinker (via LIANA)
4. LRRC4C (Leucine-rich repeat-containing protein 4C): listed by NicheNet v2